Pathway figure: Regulatory Function of CCR9+ Dendritic Cells in Inflammation and Autoimmunity
Paper: The Regulatory Function of CCR9+ Dendritic Cells in Inflammation and Autoimmunity. Manisha Pathak, et al. Front Immunol. 2020;11:536326. PMC7566413, Figure 2
Automatic matches of the figure's words to Homo sapiens gene names (unchecked): FOXP3, CD4, CCL25, CCR9

Caption: Role of CCR9+ DCs in the regulation of innate and adaptive immune cell function in the intestine during homeostasis: (i) CCL25-CCR9 interaction on DCs increase the production of TSLP and expression of FasL and LAP, which promotes Treg differentiation, which induces tolerance and maintains intestinal homeostasis. (ii) CCR9+ DCs inhibit Th17 differentiation by an unknown mechanism, which prevents intestinal inflammation. (iii) CCR9+ DCs might regulate the ILC3 function by regulating IL-22 production by secreting IL-23 cytokine. IL-22 augments the production of AMP and helps in maintaining epithelial cell integrity and preventing colitis. (iv) ILC3 may acquire antigens from CCR9+ DCs and eliminate commensal-reactive CD4+ T cells by activating the apoptotic pathway, which prevents the expansion of pathogenic Th17 cells and maintains intestinal homeostasis. (v) CCR9+ DCs may regulate IgA+ B cell class switching by activating the TGF-β pathway or increasing expression of BAFF or APRIL and generate high-affinity IgA antibodies, which control commensal and pathogenic bacteria growth. TSLP provides an autocrine effect on DCs and increases expression of BAFF or APRIL, which help in IgA class switching. (vi) CCR9+ DCs may inhibit IgE class switching by an unknown mechanism. DC, Dendritic cell; Treg, T regulatory cells; TSLP, thymic stromal lymphopoietin; LAP, latency-associated peptide; ILCs, innate lymphoid cells; AMP, antimicrobial peptide; BAFF, B-cell activating factor; APRIL, A proliferation-inducing ligand.
